MNXR173629: acyl-CoA:1-acyl-sn-glycero-3-phosphoglycerol O-acyltransferase

Reaction: 1-Acyl-sn-glycero-3-phosphoglycerol (MNXM1107173) + Acyl-CoA (MNXM729261) = Phosphatidylglycerol (MNXM725992) + CoA (MNXM727276)
Not balanced or not checked.
EC numbers: 2.3.1.-

The same reaction in each source database:
- ModelSEED rxn15904 (acyl-CoA:1-acyl-sn-glycero-3-phosphoglycerol O-acyltransferase; R09036): Acyl-CoA + 1-Acyl-sn-glycero-3-phosphoglycerol = CoA + Phosphatidylglycerol
